A compound

Properties
- Formula: C33H34O24
- Exact mass: 814.1440
- Mol weight: 814.61

Reactions
- Luteolin 7-O-[beta-D-glucuronosyl-(1->2)-beta-D-glucuronide] + UDP-glucuronate <=> this compound + UDP (R06828, EC 2.4.1.191)
- this compound + H2O <=> Luteolin 7-O-[beta-D-glucuronosyl-(1->2)-beta-D-glucuronide] + D-Glucuronate (R08127, EC 3.2.1.31)

Pathways
- Flavone and flavonol biosynthesis (map00944)

Classification
- Lipids > PK  Polyketides > PK12 Flavonoids > PK1211 Flavones and Flavonols
- Phytochemical compounds > Flavonoids > Flavonoids > Flavones
- Glycosides > O-glycosides > Flavonoid glycosides > Flavones and flavonols

Name of this compound: Luteolin 7-O-[beta-D-glucuronosyl-(1->2)-beta-D-glucuronide]-4'-O-beta-D-glucuronide
KEGG compound C04900

Cross-references
- PubChem: 7450
- LIPIDMAPS: LMPK12110685
- NIKKAJI: J2.471.143I
